Ortholog: Ras-related protein Rab-3A
KEGG ortholog K07882
Symbol: RAB3A

[Pathways]
- Synaptic vesicle cycle (map04721)
- Insulin secretion (map04911)

[Diseases]
- Spinocerebellar ataxia (SCA) (H00063)

[Functional classification]
- KEGG Orthology (KO) > Brite Hierarchies > Protein families: genetic information processing > Membrane trafficking
- KEGG Orthology (KO) > Brite Hierarchies > Protein families: signaling and cellular processes > Exosome
- KEGG Orthology (KO) > Brite Hierarchies > Protein families: signaling and cellular processes > GTP-binding proteins
- Membrane trafficking > Exocytosis > Small GTPases and associated proteins > Rab GTPases
- Exosome > Exosomal proteins > Exosomal proteins of hepatic cells
- GTP-binding proteins > Small (monomeric) G-proteins > Rab Family > Rab3/27 [OT]

[Genes in model organisms]
- Homo sapiens (human): RAB3A
- Mus musculus (house mouse): Rab3a
- Rattus norvegicus (rat): Rab3a
- Danio rerio (zebrafish): rab3aa, rab3ab

[References]
- Tuvim MJ et al. Traffic control: Rab GTPases and the regulation of interorganellar transport. News Physiol Sci 16:56-61 (2001) doi:10.1152/physiologyonline.2001.16.2.56
- Zahraoui A et al. The human Rab genes encode a family of GTP-binding proteins related to yeast YPT1 and SEC4 products involved in secretion. J Biol Chem 264:12394-401 (1989) PMID:2501306
